Text mining of the figure suggests these Mus musculus genes: epi, hs, Ednrb

Caption: Schematic illustration of the role of EDN/EDNRB signaling in epilation-induced skin and hair pigmentation. After epilation, expression of EDNs is increased in epidermis, secondary hair germ and dermal papilla. McSCs respond to the increased EDNs secreted from surrounding cells, resulting in activation of the EDNRB signaling pathway. As a result, McSCs proliferate, likely migrate along the hair follicles into epidermis and differentiate into mature melanocytes for melanogenesis. Epi, epidermis; DP, dermal papilla; HS, hair shaft; sHG, secondary hair germ.
Paper: Epilation induces hair and skin pigmentation through an EDN3/EDNRB-dependent regenerative response of melanocyte stem cells. Huirong Li, et al. Sci Rep. 2017;7:7272. PMC5544680, F6
Pathway figure: Schematic illustration of the role of EDN/EDNRB signaling in epilation-induced skin and hair pigmentation
